sinalbin (cpd34716) in ModelSEED biochemistry

formula C14H18NO10S2, charge -1, mass 424.417; SMILES O=S(=O)([O-])O/N=C(/Cc1ccc(O)cc1)S[C@@H]1O[C@H](CO)[C@@H](O)[C@H](O)[C@H]1O; InChIKey WWBNBPSEKLOHJU-RFEZBLSLSA-M

MetaCyc CPD-20049

Consumed in:
- H2O + sinalbin <=> D-Glucose + H+ + (E)-2-(4-hydroxyphenyl)-N-(sulfonatooxy)ethenimidothioate (rxn44263)
- Adenosine 3-5-bisphosphate + H+ + sinalbin => 3-phosphoadenylylsulfate + p-Hydroxybenzyldesulphoglucosinolate (rxn46696)